ethmoid plate morphogenesis enabled by pard3aa, pard3ab (D.rerio)
Organism: Danio rerio
Type: Gene Ontology causal activity model

Activities:
1. activity of pard3aa [genetic interaction: PMID 35789100]
   is causally upstream of or within embryonic neurocranium morphogenesis [genetic interaction: PMID 35789100]

2. activity of pard3ab [genetic interaction: PMID 35789100]
   is causally upstream of or within embryonic neurocranium morphogenesis [genetic interaction: PMID 35789100]

Gene products: pard3aa, pard3ab